Reaction: O2 + Reduced rubredoxin + m-Xylene <-> H2O + Oxidized rubredoxin + 3-Methylbenzyl alcohol (SABIO-RK)